Organism: Citrobacter koseri (strain ATCC BAA-895 / CDC 4225-83 / SGSC4696)

Member: 3-hydroxydecanoyl-[acyl-carrier-protein] dehydratase, gene fabA (CKO_02114), UniProt A8AIC5, EC 4.2.1.59, 5.3.3.14
  a (3R)-hydroxyacyl-[ACP] = a (2E)-enoyl-[ACP] + H2O [RHEA:13097]
  (3R)-hydroxydecanoyl-[ACP] = (2E)-decenoyl-[ACP] + H2O [RHEA:41860]
  (2E)-decenoyl-[ACP] = (3Z)-decenoyl-[ACP] [RHEA:23568]
  Location: Cytoplasm
  Function: Necessary for the introduction of cis unsaturation into fatty acids. Catalyzes the dehydration of (3R)-3-hydroxydecanoyl-ACP to E-(2)-decenoyl-ACP and then its isomerization to Z-(3)-decenoyl-ACP. Can catalyze the dehydratase reaction for beta-hydroxyacyl-ACPs with saturated chain lengths up to 16:0, being most active on intermediate chain length.
  Evidence for the pathway: by sequence model
Member: Beta-ketoacyl-[acyl-carrier-protein] synthase III, gene fabH (CKO_01967), UniProt A8AHY1, EC 2.3.1.180
  malonyl-[ACP] + acetyl-CoA + H(+) = 3-oxobutanoyl-[ACP] + CO2 + CoA [RHEA:12080]
  Location: Cytoplasm
  Evidence for the pathway: by sequence model

Pathway: fatty acid biosynthesis (lipid metabolism) in Citrobacter koseri (strain ATCC BAA-895 / CDC 4225-83 / SGSC4696).
